# Phox2a (paired-like homeobox 2a)

Organism: Mus musculus
Source: TRRUST v2
Content: regulatory links found by sentence-based text mining and checked by hand

Activated targets (2):
- Dbh (dopamine beta hydroxylase): PMID 9798905
- Ncam1 (neural cell adhesion molecule 1): PMID 7910552
